Relations of Homo sapiens FRG1JP in Comparative Toxicogenomics Database, through Pathway Commons

FRG1JP is affected by N,N-diethyl-m-toluamide [PMID 28991164]; fipronil [PMID 28991164]; sunitinib [PMID 31533062].